MNXR150721: geranyl-diphosphate diphosphate-lyase [cyclizing, (+)-sabinene-forming]

Reaction: (2E)-geranyl diphosphate (MNXM100) = diphosphate (MNXM11) + (1R,5R)-sabinene (MNXM1370182)
Mass and charge balanced.
Compounds:
- (2E)-geranyl diphosphate (MNXM100; chebi:58057), C10H17O7P2, charge -3, SMILES CC(C)=CCC/C(C)=C/COP(=O)([O-])OP(=O)([O-])[O-]
- diphosphate (MNXM11; chebi:33019), HO7P2, charge -3, SMILES [H]OP(=O)([O-])OP(=O)([O-])[O-]
- (1R,5R)-sabinene (MNXM1370182; chebi:50029), C10H16, charge 0, SMILES C=C1CC[C@]2(C(C)C)C[C@H]12
EC numbers: 4.2.3.110 ((+)-sabinene synthase)

The same reaction in each source database:
- KEGG R09966 (geranyl-diphosphate diphosphate-lyase [cyclizing, (+)-sabinene-forming]): Geranyl diphosphate <=> (+)-Sabinene + Diphosphate
- MetaCyc RXN-12982: geranyl diphosphate => (+)-sabinene + diphosphate
- Rhea 32547: (2E)-geranyl diphosphate = (1R,5R)-sabinene + diphosphate
- SABIO-RK 14100: Geranyl diphosphate = Diphosphate + (+)-Sabinene
- ModelSEED rxn16813 (geranyl-diphosphate diphosphate-lyase [cyclizing, (+)-sabinene-forming]; (+)-sabinene synthase; R09966): Geranyldiphosphate = PPi + H+ + (+)-Sabinene
